1,2-di-(9Z,12Z,15Z-octadecatrienoyl)-sn-glycero-3-phospho-N,N-dimethylethanolamine (cpd39784) in ModelSEED biochemistry

formula C43H74NO8P, charge 0; SMILES CC/C=C\C/C=C\C/C=C\CCCCCCCC(=O)OC[C@H](COP(=O)([O-])OCC[NH+](C)C)OC(=O)CCCCCCC/C=C\C/C=C\C/C=C\CC; InChIKey NHTLNXKTYAMULV-WBFRYJMQSA-N

Synonyms: PDME(18:3(9Z,12Z,15Z)/18: 3(9Z,12Z,15Z)) zwitterion

ChEBI 189860

Formed in:
- S-Adenosyl-L-methionine + 1,2-di-(9Z,12Z,15Z-octadecatrienoyl)-sn-glycero-3-phospho-N-methylethanolamine <=> S-Adenosyl-homocysteine + H+ + 1,2-di-(9Z,12Z,15Z-octadecatrienoyl)-sn-glycero-3-phospho-N,N-dimethylethanolamine (rxn56987)
Consumed in:
- S-Adenosyl-L-methionine + 1,2-di-(9Z,12Z,15Z-octadecatrienoyl)-sn-glycero-3-phospho-N,N-dimethylethanolamine <=> S-Adenosyl-homocysteine + H+ + 1,2-(9Z,12Z,15Z-octadecatrienoyl)-sn-glycero-3-phosphocholine (rxn56988)